Pathway: ubiquinone biosynthesis
Organism: Ruegeria pomeroyi (strain ATCC 700808 / DSM 15171 / DSS-3) (Silicibacter pomeroyi)

Class: Cofactor biosynthesis

Member: Ubiquinone biosynthesis O-methyltransferase, gene ubiG (SPO0067), UniProt Q5LWM6, EC 2.1.1.222, 2.1.1.64
  a 3-demethylubiquinol + S-adenosyl-L-methionine = a ubiquinol + S-adenosyl-L-homocysteine + H(+) [RHEA:44380]
  a 3-(all-trans-polyprenyl)benzene-1,2-diol + S-adenosyl-L-methionine = a 2-methoxy-6-(all-trans-polyprenyl)phenol + S-adenosyl-L-homocysteine + H(+) [RHEA:31411]
  Function: O-methyltransferase that catalyzes the 2 O-methylation steps in the ubiquinone biosynthetic pathway.
  Evidence for the pathway: by sequence model
